Pathway figure: An illustration of the MC1R pigmentation pathway and the loci implicated in melanoma risk
Paper: Moderate- to low-risk variant alleles of cutaneous malignancies and nevi: lessons from genome-wide association studies. Durga Udayakumar, et al. Genome Med. 2009;1(10):95-95. PMC2784308, F1
Automatic matches of the figure's words to Homo sapiens gene names (unchecked): ASIP, MC1R, TYRP1

Caption: An illustration of the MC1R pigmentation pathway and the loci implicated in melanoma risk. The binding of melanocortin-stimulating hormone (α-MSH) to its transmembrane receptor, Melanocortin-1-receptor (MC1R), results in stimulation of adenylate cyclase (AC) to produce cAMP. An antagonist to α-MSH, called Agouti protein (encoded by ASIP loci), inhibits this interaction. The release of cAMP in the cytoplasm activates the melanosomal enzymes, including tyrosinase (TYR) and tyrosinase-related protein-1 (TYRP-1), on the cell membrane of the melanosomes, resulting in a shift of pigment synthesis from pheomelanin to eumelanin. The variants of the genes encoding these proteins are listed. The corresponding odds ratio represents the risk of developing melanoma in patients carrying these variants.
